Pathway: L-tryptophan biosynthesis
Organism: Synechococcus sp. (strain CC9605)

Class: Amino-acid biosynthesis

Sub-pathway: L-tryptophan from chorismate
Step 4 of 5: Indole-3-glycerol phosphate synthase, gene trpC (Syncc9605_0870), UniProt Q3AL94, EC 4.1.1.48
  1-(2-carboxyphenylamino)-1-deoxy-D-ribulose 5-phosphate + H(+) = (1S,2R)-1-C-(indol-3-yl)glycerol 3-phosphate + CO2 + H2O [RHEA:23476]
  Evidence for the pathway: by sequence model
Step 5 of 5: Tryptophan synthase beta chain, gene trpB (Syncc9605_2418), UniProt Q3AGY2, EC 4.2.1.20
  (1S,2R)-1-C-(indol-3-yl)glycerol 3-phosphate + L-serine = D-glyceraldehyde 3-phosphate + L-tryptophan + H2O [RHEA:10532]
  Cofactors: pyridoxal 5'-phosphate
  Function: The beta subunit is responsible for the synthesis of L-tryptophan from indole and L-serine.
  Evidence for the pathway: by sequence model
